# Bretylium
KEGG compound C06855

Properties:
Formula: C11H17BrN
Exact mass: 242.0544
Mol weight: 243.16

Pathways:
Antiarrhythmic drugs (map07037)
Potassium channel blocking and opening drugs (map07232)

Cross-references:
CAS: 59-41-6
PubChem: 9073
NIKKAJI: J4.602G
